SynGO synapse annotation of Prkcg
Organism: Mus musculus
Type: Gene Ontology causal activity model
Rationale: Using an PKC-gamma specific antibody with knock out control, it is demonstrated that PKC gamma is expressed in the presynaptic terminal of the Calyx of Held. 3/2/2017 Pim: -The cytosol term is derived from knowledge of the activity cycle of PKCgamma (see expert comments).. Experimental description: PKCγ KO mice (Abeliovich et al., 1993) were obtained from Jackson Laboratory.

Annotated activities:
1. activity of Prkcg [PMID 24794094]
   occurs in: presynaptic cytosol (part of calyx of Held) [PMID 24794094]

Gene products: Prkcg